MNXR196028: reaction in the MetaNetX namespace

Reaction: 2-hydroxy-6-(2-carboxyphenyl)-6-oxo-2,4-hexadienoate + 2 H(+) = 2,3-Dihydroxy-2'-carboxybiphenyl + O2
Mass and charge balanced.
Compounds:
- 2-hydroxy-6-(2-carboxyphenyl)-6-oxo-2,4-hexadienoate (MNXM1364761; metacycM:2-HYDROXY-6-2-CARBOXYPHENYL-6-OXO-24-), C13H8O6, charge -2, SMILES O=C([O-])C1=CC=CC=C1C(=O)/C=C/C=C(/O)C(=O)[O-]
- H(+) (MNXM1; mnx:PROTON), H, charge 1, SMILES [H+]
- 2,3-Dihydroxy-2'-carboxybiphenyl (MNXM5509; chebi:80406), C13H10O4, charge 0, SMILES O=C(O)C1=C(C2=C(O)C(O)=CC=C2)C=CC=C1
- O2 (MNXM735438; chebi:15379), O2, charge 0, SMILES O=O

The same reaction in each source database:
- MetaCyc RXN-2505: 3-2-carboxyphenylcatechol + dioxygen => H+ + 2-hydroxy-6-(2-carboxyphenyl)-6-oxo-2,4-hexadienoate
